EC 4.2.3.B69: (Z)-beta-ocimene synthase (BRENDA)
MetaCyc pathways: monoterpene biosynthesis

Protein in Cannabis sativa: TPS13PK (A0A1V0QSG1) (var. Finola) [Booth 2017]
Natural substrates and products in Cannabis sativa: geranyl diphosphate -> (Z)-beta-ocimene + diphosphate [Booth 2017]
Substrates and products in Cannabis sativa: geranyl diphosphate -> (Z)-beta-ocimene + diphosphate (preferred substrate) [Booth 2017]; the enzyme also shows low activity with farnesyl diphosphate. Reaction products are identified by GC-MS analysis [Booth 2017]
Metals and ions in Cannabis sativa: Mg2+ (required) [Booth 2017]
Function in Cannabis sativa: evolution (the enzyme is a member of the terpene synthase (TPS) superfamily, CsTPSFN TPS-b subfamily. Gene CsTPS13PK, encoding (Z)-beta-ocimene synthase, shares 95.5% amino acid sequence identity with gene CsTPS6FN, encoding (E)-beta-ocimene synthase) [Booth 2017]; metabolism (transcriptome analysis of trichomes of the cannabis hemp variety Finola reveal sequences of all stages of terpene biosynthesis. Nine cannabis terpene synthases (CsTPS) are identified in subfamilies TPS-a and TPS-b. Functional characterization identified mono- and sesqui-TPS, whose products collectively comprise most of the terpenes of Finola resin, including major compounds such as beta-myrcene, (E)-beta-ocimene, (-)-limonene, (+)-alpha-pinene, beta-caryophyllene, and alpha-humulene) [Booth 2017]
Source tissue in Cannabis sativa: transcriptome analysis of trichomes of the cannabis hemp variety Finola reveals sequences of all stages of terpene biosynthesis. Major terpene compounds such as beta-myrcene, (E)-beta-ocimene, (-)-limonene, (+)-alpha-pinene, beta-caryophyllene, and alpha-humulene. Transcripts associated with terpene biosynthesis are highly expressed in trichomes compared to non-resin producing tissues. Relative composition of terpene profiles in Cannabis sativa var. Finola pistillate flowers, overview [Booth 2017]; trichome (glandular) [Booth 2017]
Cloning in Cannabis sativa: gene CsTPS13PK, sequence comparisons and phylogenetic analysis, RT-PCR expression analysis [Booth 2017]
Names used in Cannabis sativa: (Z)-beta-ocimene synthase [Booth 2017]; CsTPS13PK [Booth 2017]

References:
[Booth 2017] Booth, J.; Page, J.; Bohlmann, J. Terpene synthases from Cannabis sativa (2017), PLoS ONE, 12, e0173911 .